Events in order:
1. Molecular initiating event: Thyroperoxidase, Inhibition [molecular level]
2. Key event: Thyroid hormone synthesis, Decreased [cellular level]
3. Key event: Reduction, Plasma 17beta-estradiol concentrations [organ level]
4. Key event: Reduction, Plasma vitellogenin concentrations [organ level]
5. Adverse outcome: Reduction, Cumulative fecundity and spawning [individual level]

Causal links:
- Thyroperoxidase, Inhibition leads to Thyroid hormone synthesis, Decreased (adjacent, evidence high, quantitative understanding high)
- Thyroid hormone synthesis, Decreased leads to Reduction, Plasma 17beta-estradiol concentrations (adjacent)
- Reduction, Plasma 17beta-estradiol concentrations leads to Reduction, Plasma vitellogenin concentrations (adjacent, evidence high, quantitative understanding high)
- Reduction, Plasma vitellogenin concentrations leads to Reduction, Cumulative fecundity and spawning (adjacent, evidence high, quantitative understanding high)

Prototypical stressors: Propylthiouracil (CAS 51-52-5); Methimazole (CAS 60-56-0); Ethylene thiourea (CAS 96-45-7)

Taxa (evidence): fish (high)
Life stages: Adult, reproductively mature (high)
Sex: Female (high)

Name: Inhibition of thyroid peroxidase leading to impaired fertility in fish
Adverse outcome pathway 271, AOP-Wiki. Short name: TPO inhibition and impaired fertility
OECD status: Under Development

Abstract:
This AOP links inhibition of thyroid peroxidase to reproductive toxicity in fish. This AOP describes one adverse outcome that may result from the inhibition of thyroid peroxidase (TPO). Thyroid peroxidase (TPO) is an enzyme for thyroid hormone (TH) synthesis. Chemical inhibition of TPO, the molecular-initiating event (MIE), results in decreased thyroid hormone (TH) synthesis. Reduction of TH induces the decline of E2 and VTG, which leads to decreased cumulative fecundity and spawning. Cumulative fertility is major endpoint for evaluation of reproductive toxicity caused by endocrine disruption. It is used as an endpoint for endocrine disruptor screening in OECD 229. Therefore, this AOP would be useful as a means to identify chemicals with known potential to adversely affect fish populations.

Background:
Acknowledgements:
This research was supported by the National Research Council of Science & Technology(NST) grant by the Korea government (MSIP) (No. CAP-17-01-KIST Europe)

Evidence for chemical initiation (Thyroperoxidase, Inhibition):
There is a wealth of information on the inhibition of TPO by drugs such as MMI and PTU, as well as environmental xenobiotics. In the landmark paper on TH system disruption by environmental chemicals, Brucker-Davis (1998) identified environmental chemicals that depressed TH synthesis by inhibiting TPO. Hurley (1998) listed TPO as a major target for thyroid tumor inducing pesticides. More recent work has tested over 1000 chemicals using a high-throughput screening assay (Paul-Friedman et al., 2016).

Regulatory relevance (Reduction, Cumulative fecundity and spawning):
Cumulative fecundity is the most apical endpoint considered in the OECD 229 Fish Short Term Reproduction Assay. The OECD 229 assay serves as screening assay for endocrine disruption and associated reproductive impairment (OECD 2012). Fecundity is also an important apical endpoint in the Medaka Extended One Generation Reproduction Test (MEOGRT; OECD Test Guideline 240; OECD 2015).
A variety of fish life cycle tests also include cumulative fecundity as an endpoint (OECD 2008).

Essentiality of the key events:
- MIE: Thyroperoxidase, Inhibition: The present MIE, an inhibition peroxidase (TPO) function led to a perturbation in the expression of key genes in thyroid hormone synthesis and release pathways. Specifically as the TPO inhibited by MMI and PTU was reflected in the several thyroid hormone synthesis and release pathway genes (Alison et al., 2012).
- KE 1: Thyroid hormone synthesis, Decrease: A lot of studies have a correlation between TPO activition leading to decrease of thyroid hormone. Many studies was exposed that TPO inhibition lead to a decreased or inactivate of thyroid hormones levels (Shaoying et al., 2011; Antonio et al., 2006; Tonacchera et al., 2004; De Groef et al., 2006; Waltz wt al., 2010).

Known modulating factors:
Modulating Factor (MF) | Influence or Outcome | KER(s) involved
| |

Potential applications:
The continuous release of thyroid hormones into the bloodstream is integral to properly regulating these excretory systems. The thyroid gland produces a relatively inactive prohormone, thyroxine (T4), and an active hormone called triiodothyronine (T3). The levels of THs T4 and T3 and that of the thyroid-stimulating hormone (TSH) in vivo are representative assays for identifying thyroid disturbance factors during toxicity tests. The in vivo TH levels in response to thyroid-disrupting chemicals can be measured based on the test guidelines (TGs) of the Organization for Economic Cooperation and Development (OECD). The effects of the TS microspheres on the function and fate of 3D thyroid cells can be applied to this AOP. In addition, the zebrafish embryo evaluation model is validated with the proposed TS-microsphere integrated 3D cell aggregates in terms of sensitivity to chemical substances. It can be applied to the organization of tissue and organ level as quantitative AOP271,

References:
Alison E.M. Vickers, Jason Heale, John R. Sinclair, Stephen Morris, Josh M. Rowe, Robyn L. Fisher. 2012. Thyroid organotypic rat and human cultures used to investigate drug effects on thyroid function, hormone synthesis and release pathways. Toxicology and Applied Pharmacology, volume 260, Issue 1, PP. 81-88.
B. Jomaa, S.A.B. Hermsen, M.Y. Kessels, J.H.J. Van Den Berg, A.A.C.M. Peijnenburg, J.M.M.J.G. Aarts, A.H. Piersma, I.M.C.M. Rietjens. 2014. Developmental toxicity of thyroid-active compounds in a zebrafish embryotoxicity test. ALTEX 31, pp. 303-317.
De Groeg B, Decallonne BR, Van der Geyten S, Darras VM, Bouillon R. 2006. Perchlorate versus other environmental sodium/iodide symporter inhibitors: potential thyroid-related health effects. Europ J Endocr. 155:17-25.
Dietrich, J.W., Landgrafe, G. and Fotiadou, E.H. 2012. TSH and Thyrotropic Agonists: Key Actors in Thyroid Homeostasis. J Thyroid Res 2012, 351864.
E. Bagci, M. Heijlen, L. Vergauwen, A. Hagenaars, A.M. Houbrechts, C.V. Esguerra, R. Blust, V.M. Darras, D. Knapen. 2015. Deiodinase knockdown during early zebrafish development affects growth, development, energy metabolism, motility and phototransduction. PLoS One, p. e0123285.
Hadley, M.J.N.J. 1984. Endocrinology Prentice-Hall.
Jiang, J.Y., Umezu, M. and Sato, E. 2000. Improvement of follicular development rather than gonadotrophin secretion by thyroxine treatment in infertile immature hypothyroid rdw rats.
J Reprod Fertil 119, 193-199.
Kress, E., Samarut, J. and Plateroti, M. 2009. Thyroid hormones and the control of cell proliferation or cell differentiation: paradox or duality? Mol Cell Endocrinol 313, 36-49.
Medenica, S., Nedeljkovic, O., Radojevic, N., Stojkovic, M., Trbojevic, B. and Pajovic, B. 2015. Thyroid dysfunction and thyroid autoimmunity in euthyroid women in achieving fertility.
Eur Rev Med Pharmacol Sci 19, 977-987.
M. Heijlen, A.M. Houbrechts, E. Bagci, S.L.J. Van Herck, S. Kersseboom, C.V. Esguerra, R. Blust, T.J. Visser, D. Knapen, V.M. Darras. 2014. Knockdown of type 3 iodothyronine deiodinase severely perturbs both embryonic and early larval development in zebrafish. Endocrinology 155, pp. 1547-1559.
Mullur, R., Liu, Y.Y. and Brent, G.A. 2014. Thyroid hormone regulation of metabolism. Physiol Rev 94, 355-382.
Quesada-Garcia, A., Valdehita, A., Kropf, C., Casanova-Nakayama, A., Segner, H. and Navas, J.M. 2014. Thyroid signaling in immune organs and cells of the teleost fish rainbow trout (Oncorhynchus mykiss). Fish Shellfish Immunol 38, 166-174.
Ramprasad, M., Bhattacharyya, S.S. and Bhattacharyya, A. 2012. Thyroid disorders in pregnancy. Indian J Endocrinol Metab 16, S167-170.
Schreiber, G. and Richardson, S.J. 1997. The evolution of gene expression, structure and function of transthyretin. Comp Biochem Physiol B Biochem Mol Biol 116, 137-160.
Sharma, P. and Patino, R. 2013. Regulation of gonadal sex ratios and pubertal development by the thyroid endocrine system in zebrafish (Danio rerio). Gen Comp Endocrinol 184, 111-119.
Sharma, P., Tang, S., Mayer, G.D. and Patino, R. 2016. Effects of thyroid endocrine manipulation onsex-related gene expression and population sex ratios in Zebrafish. Gen Comp Endocrinol 235, 38-47.
Simonides, W.S. and van Hardeveld, C. 2008. Thyroid hormone as a determinant of metabolic and contractile phenotype of skeletal muscle. Thyroid 18, 205-216.
Thompson, C.C. and Potter, G.B. 2000. Thyroid hormone action in neural development. Cereb Cortex 10, 939-945.
Tonacchera M, Pinchera A, Dimida A, Ferrarini E, Agretti P, Vitti P, Santini F, Crump K, Gibbs J. 2004. Relative potencies and additivity or perchlorate, thiocyanate, nitrate, and iodide on the inhibition of radioative iodide uptake by the human sodium iodide symporter. Thyroid. 14: 1012-1019.
van der Ven, L.T., van den Brandhof, E.J., Vos, J.H., Power, D.M. and Wester, P.W. 2006. Effects of the antithyroid agent propylthiouracil in a partial life cycle assay with zebrafish. Environ Sci Technol 40, 74-81.
Waltz F, Pillette L, Ambroise Y. 2010. A nonradioactive iodide uptake assay for sodium iodide symporter function. Anal Biochem. 396:91-95.
I Jun, H Cho, Sebastian E. Amos, Y Choi, Y Choi, C Ryu, SA Lee, DW Han, H-S Han, J Yang, H Jeong, H Park, and Y.Kim,2023 Thyroid-friendly Soft Materials as Three-dimensional Cell Culture Tool for Stimulating Thyroid Cell Function Small 230023